8 reactions in ModelSEED biochemistry, ordered through shared intermediates.

1. rxn17673 | 2'-phospho-[ligated tRNA]:NAD+ phosphotransferase | NAD + 2-phospho-ligated-tRNA <=> H2O + Nicotinamide + ADP-ribose 1'',2''-phosphate + tRNAs | EC 2.7.1.160
2. rxn22364 | ADP-ribose 1",2"-cyclic phosphate 2''-phosphodiesterase | H2O + ADP-ribose 1'',2''-phosphate => H+ + ADP ribose 1''-phosphate | EC 3.1.4.-
3. rxn20820 | ADP-ribose 1''-phosphate phosphohydrolase | H2O + ADP ribose 1''-phosphate <=> Phosphate + ADPribose | EC 3.1.3.84; dG'0 -3.7 +/- 0.4 kcal/mol (eQuilibrator)
4. rxn17847 | transfer ribonucleate intron endoribonuclease | CPD0-2350 <=> Pre-tRNA-3-prime-half-molecules + Pre-tRNA-5-prime-half-molecules + tRNA-Introns | EC 3.1.27.9, 4.6.1.16
5. rxn40625 | unnamed reaction | H2O + Pre-tRNA-5-prime-half-molecules <=> H+ + Pre-tRNA-5-prime-half-molecules-2P
6. rxn47622 | unnamed reaction | ATP + p-his-tRNAS + Pre-tRNA-5-prime-half-molecules-2P <=> PPi + AMP + 2-phospho-ligated-tRNA
7. rxn45091 | unnamed reaction | NAD + 2-phospho-ligated-tRNA <=> Nicotinamide + ADP-ribose 1'',2''-phosphate + CPD0-2350 | EC 2.7.1.160
8. rxn42393 | unnamed reaction | ATP + Pre-tRNA-3-prime-half-molecules <=> ADP + H+ + p-his-tRNAS

These steps belong to the MetaCyc pathway tRNA splicing I.
Classes: tRNA Splicing; Nucleic Acid Processing; Macromolecule Modification